Organism: Homo sapiens
Source: CollecTRI2
Regulator class: DNA-binding transcription factor
Content: signed links from curated resources and from text mining of abstracts (ExTRI2); counts in brackets are statements of an increase or a decrease

Repressed targets (3):
- GLB1 (galactosidase beta 1): ExTRI2; PMID 36139424
- TP53 (tumor protein p53): ExTRI2 (2 up, 1 down); PMID 36139424, 32863918
- CDKN1A (cyclin dependent kinase inhibitor 1A): ExTRI2; PMID 36139424

Targets with no sign in the literature, given a positive sign by the database's default rules (7):
- RRAGD (Ras related GTP binding D): ExTRI2; PMID 21257989
- SUMF2 (sulfatase modifying factor 2): ExTRI2; PMID 21257989
- NDE1 (nudE neurodevelopment protein 1): ExTRI2; PMID 16682949
- IGHE (immunoglobulin heavy constant epsilon): ExTRI2; PMID 25488688
- ZNF148 (zinc finger protein 148): ExTRI2; PMID 21257989
- ARL4A (ARF like GTPase 4A): ExTRI2; PMID 21257989
- MKKS (MKKS centrosomal shuttling protein): ExTRI2; PMID 21257989

Regulator: ZNF365 (zinc finger protein 365)
